# CSF2RB mutation
KEGG variant 1439v1, Homo sapiens
Type: Loss of function
Gene: CSF2RB  cytokine receptor common subunit beta isoform 2 precursor

[Variations]
  mutations; OmimVar: 138981

[Networks]
  JAK-STAT signaling (nt06518)

[Diseases]
  Congenital pulmonary alveolar proteinosis (H01122)

[References]
  Tanaka T et al. Adult-onset hereditary pulmonary alveolar proteinosis caused by a single-base deletion in CSF2RB. J Med Genet 48:205-9 (2011) PMID:21075760
